MNXR167116: fumitremorgin C synthase

Reaction: reduced [NADPH--hemoprotein reductase] (MNXM1090405) + tryprostatin A (MNXM1100356) + O2 (MNXM735438) = oxidized [NADPH--hemoprotein reductase] (MNXM1090406) + fumitremorgin C (MNXM1100354) + 2 H2O (WATER)
Not balanced or not checked.
Compounds:
- reduced [NADPH--hemoprotein reductase] (MNXM1090405; rheaG:11964)
- tryprostatin A (MNXM1100356; chebi:72761), C22H27N3O3, charge 0, SMILES COC1=CC2=C(C=C1)C(C[C@@H]1NC(=O)[C@@H]3CCCN3C1=O)=C(CC=C(C)C)N2
- O2 (MNXM735438; chebi:15379), O2, charge 0, SMILES O=O
- oxidized [NADPH--hemoprotein reductase] (MNXM1090406; rheaG:11965)
- fumitremorgin C (MNXM1100354; chebi:72763), C22H25N3O3, charge 0, SMILES COC1=CC=C2C(=C1)NC1=C2C[C@H]2C(=O)N3CCC[C@H]3C(=O)N2[C@H]1C=C(C)C
- H2O (WATER; mnx:WATER), H2O, charge 0, SMILES [H]O[H]
EC numbers: 1.14.19.71 (fumitremorgin C synthase)

The same reaction in each source database:
- Rhea 35963: tryprostatin A + reduced [NADPH--hemoprotein reductase] + O2 = fumitremorgin C + oxidized [NADPH--hemoprotein reductase] + 2 H2O + H(+)
